Organism: Homo sapiens
Category: Drug Action

Description
Clofibrate is a fibric acid derivative used to treat hypertriglyceridemia and high cholesterol. Clofibrate acts in the nucleus where is activates the peroxisome proliferator-activated receptor alpha (PPARα). PPARα binds to the retinoic acid receptor alpha (RXRα). This PPARα-RXRα complex regulate gene transcription/translation of proteins and enzymes involved lipolysis, fatty acid transport and biosynthesis, vLDL and HDL synthesis. Fatty acid biosynthesis is decreased due to the decrease expression of the enzyme acetyl-coA carboxylase. This enzyme is involved in one of the first steps in fatty acid synthesis by converting acetyl-coA to malonyl coA. Fatty acid uptake from the plasma into the liver is increased. This is because there is an upregulation of the fatty acid transporter. This decreases the amount of circulating fatty acids. Fatty acid metabolism is also increased due to upregulation of acyl coA synthase, an enzyme involved in fatty acid oxidation. These 3 alterations ultimately decrease fatty acids in the body, making less fatty acids available for triglyceride synthesis. Clofibrate also increases HDL synthesis by upregulating apolipoprotein A1 (APOA1) and apolipoproteins A2 (APOA2), which forms part of HDL. HDL is considered good cholesterol. VLDL and LDL are considered bad cholesterol. These levels are decreased due to downregulation of APOB which forms part of triglyceride-rich vLDL and LDL. Finally, triglyceride levels are decreased by 30%-60% via upregulation of lipoprotein lipase (LPL). LPL hydrolyses triglyceride, thus breaking it down. Other proteins that affect LPL are also altered. For instance, APOA5 activates LPL and it’s expression is increased with clofibrate. APOC3 inhibits lipolysis by inhibiting LPL, therefore, clofibrate decreases the expression of APOC3. Overall, clofibrate lowers LDL-C, total-C, triglycerides, and Apo B, while increasing HDL-C.

Proteins
Retinoic acid receptor RXR-alpha (RXRA, P19793); Apolipoprotein A-V (APOA5, Q6Q788); Lipoprotein lipase (LPL, P06858); Peroxisome proliferator-activated receptor alpha (PPARA, Q07869); Acyl-coenzyme A synthetase ACSM2A, mitochondrial (ACSM2A, Q08AH3); Long-chain fatty acid transport protein 1 (SLC27A1, Q6PCB7); Acetyl-CoA carboxylase 1 (ACACA, Q13085); Apolipoprotein A-I (APOA1, P02647); Apolipoprotein B-100 (APOB, P04114); Transporter; Transport protein; Acetyl-CoA carboxylase

Genes in the diagram
APOC3, APOA2

Compounds and other labels in the diagram
Biotin; Clofibrate; Coenzyme A; diacylglycerol; Fatty acid; Fatty Acids; Magnesium; Manganese; Triglyceride; Water

References
PMID 32644645, PMID 31613536, PMID 9808609, PMID 8725145

Pathway: Clofibrate Action Pathway (New) (PW126837)